Relations of Homo sapiens HSP90AA1 in Comparative Toxicogenomics Database, through Pathway Commons
This database curates links between chemicals and genes. Its gene-to-gene pairs are inferred by rule, often only because both genes are linked to the same chemical, so the cited papers may not show a direct effect.

HSP90AA1 changes the state of ERBB2 [PMID 1688559, 1706616, 2022652, 2543678, 7478576, 7556068 and 25 more].
HSP90AA1 controls expression of HSPA8 [PMID 35487446]; LAMP2 [PMID 35487446].
HSP90AA1 has its expression controlled by CARM1 [PMID 23699174]; INS [PMID 28628672]; PRMT1 [PMID 23699174].
HSP90AA1 has its state changed by A2M [PMID 18655187, 25720493]; ABCB1 [PMID 15112361, 18655187, 21798748]; ADIPOQ [PMID 18655187, 29991592]; AGL [PMID 18655187, 24700805]; AHR [PMID 8738555, 18655187]; ALDH2 [PMID 18232660, 25263579]; APP [PMID 17964426, 18232660]; ATOX1 [PMID 15359738, 32278528]; ATP7A [PMID 11350187, 14985339, 15359738, 15467011, 15923132, 21336677 and 5 more]; ATP7B [PMID 15359738, 16549536, 24368744, 24522273, 32278528]; BGN [PMID 18232660, 35234341]; CLDN3 [PMID 15359738, 23053666]; CLDN4 [PMID 15359738, 23053666]; CP [PMID 12572680, 18232660]; DEK [PMID 18655187, 28558019]; EGFR [PMID 18655187, 19625624]; ESR1 [PMID 18655187, 31520823]; FAM66C [PMID 18655187, 34418280]; FGF21 [PMID 15902306, 18655187]; FLOT1 [PMID 22669515, 25895662]; FLOT2 [PMID 22669515, 25895662]; G3BP1 [PMID 18655187, 35945655]; HNF1B [PMID 18655187, 32623698]; HSPA5 [PMID 18655187, 25720493]; IGF1 [PMID 18655187, 29330302].
HSP90AA1 has its state changed by INS [PMID 2173694, 3511099, 7956951, 8725009, 8895337, 9589670 and 31 more]; KCND2 [PMID 18655187, 34418280]; LPL [PMID 18655187, 20628023]; MIR23B [PMID 18655187, 34418280]; MTHFR [PMID 15359738, 24583748]; NAT2 [PMID 18655187]; NFE2L2 [PMID 21843634, 22895790, 28790194]; NQO1 [PMID 21156818, 22895790]; NR0B2 [PMID 18655187, 22062806]; NR1I2 [PMID 18655187, 24204015, 26616219]; NUPR1 [PMID 16822955, 18655187]; OGA; OTUB1 [PMID 18232660, 35234341]; PKM [PMID 18655187, 22574221]; PON2 [PMID 16185677, 18655187]; PPARA [PMID 18655187, 20404010]; PPARG [PMID 18655187, 32623698]; RBP4 [PMID 18655187, 31228551]; RETN [PMID 14671216, 18655187]; RNASEL [PMID 18655187, 24651439]; SCO1 [PMID 15359738, 21563821]; SCO2 [PMID 15359738, 21563821, 23345593]; SELENBP1 [PMID 15359738, 23720494]; SGK2 [PMID 18655187, 24204015]; SLC22A1 [PMID 18655187, 21798748, 24947867].
HSP90AA1 has its state changed by SLC2A1 [PMID 2173694, 18655187, 21265952, 23396969, 23615963]; SLC31A1 [PMID 15359738, 25594011, 32278528]; SLC31A2 [PMID 15359738, 24522273]; SLC5A1 [PMID 18655187, 23927891]; SLC7A11 [PMID 18232660, 35234341]; SLCO1A2 [PMID 18655187, 21798748, 24947867]; SLCO1B1 [PMID 18655187, 21798748, 24947867]; SLCO1B3 [PMID 18655187, 21798748, 24947867]; SLCO2A1 [PMID 18655187, 21798748, 24947867]; SLCO2B1 [PMID 18655187, 21798748, 24947867]; SLCO5A1 [PMID 18655187, 21798748, 24947867]; SMIM1 [PMID 15359738, 23720494]; SOD2 [PMID 21156818, 22895790]; TNF [PMID 7956951, 16483873, 18655187, 20943792, 29991592]; YWHAZ [PMID 18655187, 35945655].
HSP90AA1 is affected by 17beta-estradiol [PMID 12927369, 20106945, 31646340, 35192832]; 17beta-hydroxy-17-methylestra-4,9,11-trien-3-one [PMID 17220478]; 2,3,7,8-tetrachlorodibenzodioxine [PMID 15034205, 16039398, 17942748, 18061397, 32109520, 33387578 and 1 more]; 2-deoxy-D-glucose [PMID 18655187]; 2-methylcholine [PMID 21179406]; 3,3',5,5'-tetrabromobisphenol A [PMID 30098271]; 3-isobutyl-1-methyl-7H-xanthine [PMID 28628672]; 4,4'-sulfonyldiphenol [PMID 28628672]; 4-hydroxynon-2-enal; 5-aza-2'-deoxycytidine [PMID 19294695]; 8-Br-cAMP [PMID 22079614]; Arsenic [PMID 25304211]; Arsenic Trioxide [PMID 11940349, 18081892, 19364129, 19417148, 20458559, 22922937 and 4 more]; BAPTA [PMID 23836447]; Benzo[ghi]perylene [PMID 35182551]; Bisphenol B [PMID 34186270]; CD437 [PMID 12958071]; Copper [PMID 24690739, 25167922, 30911355]; Cruentaren A [PMID 24450340]; Delta(9)-tetrahydrocannabinol [PMID 16039398]; FR900359 [PMID 37730182]; Glucose [PMID 18655187]; Glyphosate [PMID 31295307]; Mercury [PMID 16823088]; N(alpha)-methyl-L-tryptophan [PMID 31054353].
HSP90AA1 is affected by Nicotine [PMID 12115584]; Nonidet P-40 [PMID 26552463]; Selenium [PMID 19244175]; Silver [PMID 26014281, 28959546]; Vitamin E [PMID 19244175]; Zinc deficiency [PMID 18593933]; acrolein [PMID 32699268]; acrylamide [PMID 32763439]; albendazole [PMID 16861626]; alpha-pinene [PMID 32699268]; antimycin A [PMID 33512557]; arsenite(3-) [PMID 31646340]; azoxystrobin [PMID 33512557]; benzene-1,2,4-triol [PMID 17572062]; benzo[a]pyrene [PMID 17690111, 18061397, 19770486, 21569818, 26466350, 27901495 and 3 more]; benzo[a]pyrene diol epoxide I [PMID 26238291]; benzo[b]fluoranthene [PMID 17690111]; bisphenol A [PMID 15229138, 28628672, 28641223, 30903817, 34186270]; bisphenol F [PMID 34186270]; bortezomib [PMID 17895889, 20471514, 20830808]; cadmium atom [PMID 11985888, 16020198, 24284285, 28115653, 31646340]; cadmium dichloride [PMID 11171528, 11985888, 12760830, 15501611, 23828170, 25882684 and 1 more]; cadmium sulfate [PMID 30051583]; caffeine [PMID 35688186]; cannabidiol [PMID 27932991, 28025562, 30096889].
HSP90AA1 is affected by carbonyl cyanide p-trifluoromethoxyphenylhydrazone [PMID 16039398]; celastrol [PMID 17010675]; chelator [PMID 30911355]; chloromethylisothiazolinone [PMID 29267982]; chloropicrin [PMID 26352163]; cinnamaldehyde [PMID 29267982]; cisplatin [PMID 21151649, 27392435, 27594783, 30871063]; copper(II) chloride [PMID 17211630]; copper(II) oxide [PMID 22077320]; copper(II) sulfate [PMID 19549813, 20599845, 29288301]; coumarin [PMID 35688186]; crocidolite asbestos [PMID 25351596]; curcumin [PMID 26409325]; cyclosporin A [PMID 20106945]; cyfluthrin [PMID 31330490]; cylindrospermopsin [PMID 27494769]; deguelin [PMID 33512557]; dexamethasone [PMID 19064852, 28628672]; dicrotophos [PMID 28302478]; dioxygen [PMID 27103661, 35883890]; disulfiram [PMID 24690739]; diuron [PMID 21551480, 35967413]; doxorubicin [PMID 17680992, 25896364, 29385562, 29803840]; enzyme inhibitor [PMID 23301498]; fulvestrant [PMID 31646340].
HSP90AA1 is affected by gallic acid [PMID 34408198]; gedunin [PMID 17010675]; gefitinib [PMID 33132241]; geldanamycin [PMID 12775586, 17223712, 18655187]; indometacin [PMID 28628672]; iron(2+) sulfate (anhydrous) [PMID 18655187]; ivermectin [PMID 16861626, 32959892]; linalool [PMID 19922762]; methylisothiazolinone [PMID 31629900]; methylparaben [PMID 31745603]; naphthoquinone [PMID 23811387]; nickel subsulfide [PMID 12760830]; nitrogen dioxide [PMID 29935799]; ochratoxin A [PMID 26861962]; organoselenium compound [PMID 25167922]; oxybenzone [PMID 36581016]; ozone [PMID 32699268]; paracetamol [PMID 11743745, 12958197, 17202762, 21420995]; paraoxon [PMID 20931991]; pentachlorophenol [PMID 18486366]; phenobarbital [PMID 35881160]; picoxystrobin [PMID 33512557]; quercetin [PMID 18655187, 19207037]; quercitrin [PMID 25193878]; ribonucleotide.
HSP90AA1 is affected by rotenone [PMID 36586010]; silicon dioxide [PMID 25351596, 25895662, 34973136]; silver(1+) nitrate [PMID 22831968]; simvastatin [PMID 16375908]; sodium arsenite [PMID 12119132, 12760830, 16014739, 16815819, 23699174, 26535918 and 6 more]; sodium dichromate [PMID 12760830, 31558096]; sulforaphane [PMID 19805354, 22922937, 31838189]; tanespimycin [PMID 18830594, 31370342]; tebufenpyrad [PMID 33512557]; tert-butyl hydroperoxide [PMID 15336504]; thapsigargin [PMID 22378314]; thiopental [PMID 18218830]; trichostatin A [PMID 19294695]; triphenyltin analog [PMID 31634547]; tunicamycin [PMID 22378314]; valproic acid [PMID 17381134, 23179753, 29154799]; volatile organic compound [PMID 32699268]; vorinostat [PMID 20543569]; zebularine [PMID 18830594]; zinc pyrithione [PMID 21424779]; zinc sulfate [PMID 25162517].
HSP90AA1 is in a complex with AR; CDC37 [PMID 14681455, 14743216, 15001580, 15882985, 18359116, 19387550]; ERBB2; KCNH2; NDRG1; PTGES3 [PMID 16403413]; SRC.